EC 3.2.1.4: cellulase (BRENDA) (part 29 of 49)
Reaction: endohydrolysis of (1->4)-beta-D-glucosidic linkages in cellulose, lichenin and cereal beta-D-glucans

Subunits (continued):
- monomer (1 * 34000, cellulase III, SDS-PAGE); Thermoascus aurantiacus [Shepherd 1988]
- monomer (1 * 35000, SDS-PAGE); Rasamsonia emersonii [Moloney 1985]
- monomer (1 * 36000, SDS-PAGE); Haloarcula sp., Thermochaetoides thermophila [Li 2013a, Ganju 1990]
- monomer (1 * 40000, SDS-PAGE); Aspergillus niger, Thermosipho sp. LD-2008 [Akiba 1995, Dipasquale 2014]
- monomer (1 * 40000, SDS-PAGE, 1 * 40457, calculated); Dictyoglomus turgidum [Fusco 2018]
- monomer (1 * 41000, SDS-PAGE); Aspergillus oryzae [Begum 2009]
- monomer (1 * 42000, SDS-PAGE); Gymnascella citrina [Jabbar 2008]
- monomer (1 * 45600, SDS-PAGE); Mycothermus thermophilus [Silva 2013]
- monomer (1 * 46000, SDS-PAGE); Trichoderma harzianum [Colussi 2010]
- monomer (1 * 47000, SDS-PAGE); Populus x canadensis, Thermothelomyces thermophilus [Ohmiya 1995, Phadtare 2017]
- monomer (1 * 48000, SDS-PAGE); Euphausia pacifica [Tsuji 2012]
- monomer (1 * 48000, cellulase II, SDS-PAGE); Thermoascus aurantiacus [Shepherd 1988]
- monomer (1 * 51000, cellulase II); Thermoascus aurantiacus [Tong 1980]
- monomer (1 * 56000, SDS-PAGE); Talaromyces funiculosus [Sahasrabudhe 1987]
- monomer (1 * 59000, SDS-PAGE); Robillarda sp. [Uziie 1987]
- monomer (1 * 62600, calculated); uncultured bacterium [Okano 2015]
- monomer (1 * 64000, SDS-PAGE); Bacillus cellulyticus K-12 [Lee 1999]
- monomer (1 * 65000, SDS-PAGE); Acetivibrio thermocellus [Beguin 1988]
- monomer (1 * 66000, SDS-PAGE); Trichoderma viride [Liu 2006a]
- monomer (1 * 66000, SDS-PAGE, 1 * 42000, SDS-PAGE of deglycosylated protein); Mycothermus thermophilus [Meleiro 2017]
- monomer (1 * 67800, SDS-PAGE); Thermochaetoides thermophila [Li 2003b]
- monomer (1 * 82000, SDS-PAGE); Niallia circulans [Kim 1995]
- monomer (Bx-ENG-1 exists in an unglycosylated monomeric form); Bursaphelenchus xylophilus [Shibuya 2008]
- monomer (SDS-PAGE); Aspergillus oryzae [Javed 2008]
- monomer 1 * 29000, SDS-PAGE Salinivibrio sp. NTU-05 [Wang 2009b]
- tetramer (4 * 25000, SDS-PAGE); Catharanthus roseus [Sanwal 1999]
- tetramer (4 * 42000, SDS-PAGE); Lysinibacillus sphaericus [Singh 2004]
- x * 64000, recombinant truncated mutant, SDS-PAGE; Acetivibrio thermocellus [Ahmed 2009]

Molecular weight:
- chemical deglycosylation results in a heterogeneous protein band with a molecular mass ranging from 48 to 56 kDa; Trichoderma reesei [Alriksson 2009]
- 100000 Da (PAGE); Thermothelomyces thermophilus [Roy 1990]
- 100000 Da (endoglucanase 2, gel filtration); Acetivibrio thermocellus [Halliwell 1989]
- 100000-140000 Da (SDS-PAGE); Bursaphelenchus xylophilus [Shibuya 2008]
- 110000 Da (endoglucanase 2, non-denaturing PAGE); Acetivibrio thermocellus [Halliwell 1989]
- 113000 Da (endoglucanase fraction ES2U2, gel filtration); Neocallimastix frontalis [Wood 1995]
- 118000-120000 Da (PAGE); Caldicellulosiruptor saccharolyticus [Saul 1990]
- 127047 Da (x * 127047, the enzyme consists of an N-terminal signal peptide, two glycosyl hydrolase family 5 catalytic modules, two novel carbohydrate-binding modules, two linker sequences, and a C-terminal sequence with an unknown function, MW calculated from sequence); [Eubacterium] cellulosolvens [Yoda 2005]
- 13000 Da (endoglucanase E1, gel filtration); Trichoderma koningii [Wood 1988a, Wood 1978]
- 130000 Da (x * 130000, mutant enzyme DELTA1-90, SDS-PAGE); Brassica napus [Molhoj 2001]
- 15000 Da (x * 15000, 1,4-beta-glucanase I, SDS-PAGE); Pisum sativum [MacLachlan 1988]
- 15500 Da (gel filtration); Irpex lacteus [Kanda 1980]
- 17000 Da (endoglucanase fraction ES2U4, gel filtration); Neocallimastix frontalis [Wood 1995]
- 18000 Da (SDS-PAGE); Bursaphelenchus xylophilus [Shibuya 2008]
- 18000 Da (gel filtration); Bursaphelenchus xylophilus [Shibuya 2008]
- 180000 Da (Western blot analysis, 4 intensive bands are detected. The band sizes are 180, 67, 56, and 44 kDa, 180 kDa band appears to represent protein complexes containing CEL9As formed by some type of protein-protein interaction, also detected with Zymographic analysis); Corbicula japonica [Sakamoto 2008]
- 183000 Da (non-denaturing PAGE); Lysinibacillus sphaericus [Singh 2004]
- 185000 Da (PAGE); Bacillus subtilis [Rawat 2012]
- 20000 Da; Melanocarpus albomyces [Szijarto 2008]
- 20000 Da (x * 20000, SDS-PAGE); Melanocarpus albomyces [Miettinen-Oinonen 2004a]
- 21000 Da (1,4-beta-glucanase I, gel filtration); Pisum sativum [MacLachlan 1988]
- 21000 Da (gel filtration); Phytophthora infestans [Bodenmann 1984]
- 21000 Da (x * 21000, endoglucanase II, SDS-PAGE); Neurospora crassa [Yazdi 1990]
- 22000 Da (1 * 22000 + 1 * 32000, SDS-PAGE); Athelia rolfsii [Lachke 1988]
- 23000 Da (gel filtration); Bacillus subtilis [Au 1987]
- 23500 Da (x * 23500, endoglucanase IV, SDS-PAGE); Trichoderma viride [Beldman 1985]
- 24000 Da (x * 27000, tpe I CMCase, SDS-PAGE, x * 24000, type II CMCase, SDS-PAGE); Streptomyces ruber [El-Sersy 2010]
- 25000 Da; Trichoderma reesei [Sandgren 2005]
- 25000 Da (4 * 25000, SDS-PAGE); Catharanthus roseus [Sanwal 1999]
- 25000 Da (Bx-ENG-1 shows a single band with a molecular size of 25 kDa when 2-mercaptethanol is added to the SDS-PAGE sample); Bursaphelenchus xylophilus [Shibuya 2008]
- 25000 Da (SDS-PAGE); Aspergillus oryzae [Javed 2008]
- 25000 Da (cellulase I, gel filtration); Fusarium verticillioides [Matsumoto 1974]
- 25000 Da (gel filtration); Mucor circinelloides [Saha 2004]
- 25000 Da (x * 25000, SDS-PAGE); Trichoderma reesei [Sprey 1992]
- 25000 Da (x * 25000, endoglucanase EG25, SDS-PAGE); Chrysosporium lucknowense [Bukhtojarov 2004a]
- 252000 Da (gel filtration); Bursaphelenchus xylophilus [Shibuya 2008]
- 25380 Da (calculated); Bursaphelenchus xylophilus [Shibuya 2008]
- 26000 Da (gel filtration); Aspergillus niger [Hurst 1977]
- 26000 Da (x * 26000, SDS-PAGE); Streptomyces sp. [Park 2001]
- 27000 Da (1 * 27000, SDS-PAGE); Mucor circinelloides [Saha 2004]
- 27000 Da (x * 27000, SDS-PAGE); Sclerotinia sclerotiorum [Chahed 2014]
- 27000 Da (x * 27000, endo-beta-1,4-glucanase EG27, SDS-PAGE); Ampullaria crossean [Li 2005]
- 27000 Da (x * 27000, recombinant CelL73, SDS-PAGE); Bacillus subtilis [Li 2009]
- 27000 Da (x * 27000, tpe I CMCase, SDS-PAGE, x * 24000, type II CMCase, SDS-PAGE); Streptomyces ruber [El-Sersy 2010]
- 28000 Da (endoglucanase B); Athelia rolfsii [Lachke 1988]
- 28000 Da (x * 28000, SDS-PAGE); Pyrococcus furiosus [Kishishita 2015]
- 28000 Da (x * 28000, calculated, x * 28000, and x * 33000, SDS-PAGE of unglycosylated and glycosylated protein, respectively); Batocera horsfieldi [Xia 2013]
- 28000 Da (x * 28000, endoglucanase EG28, SDS-PAGE); Chrysosporium lucknowense [Bukhtojarov 2004a]
- 29000 Da (gel filtration); Lenzites trabea [Herr 1978]
- 29000 Da (x * 29000, catalytic domain, SDS-PAGE); Streptomyces rochei [Irdani 1996]
- 29000 Da (x * 29000, chimeric fusion protein CelA-SSO1949-CelA consists of 70 amino acids CelA followed by 163 amino acids SSO1949 and 29 amino acids CelA, SDS-PAGE); Thermotoga maritima, Saccharolobus solfataricus [Kufner 2013]
- 29000 gel filtration Salinivibrio sp. NTU-05 [Wang 2009b]
- 29000-43000 Da (PAGE); Thermoascus aurantiacus [Dave 2015]
- 30000 Da (cellulase II-A, gel filtration); Trichoderma viride [Okada 1975a]
- 30000 Da (endoglucanase fraction ES3, gel filtration); Neocallimastix frontalis [Wood 1995]
- 30000 Da (gel filtration); Ruminococcus albus [Wood 1988c]
- 30000 Da (x * 30000, SDS-PAGE); Bacillus subtilis [Deka 2013]
- 30000 Da (x * 30000, endoglucanase IV, SDS-PAGE); Neurospora crassa [Yazdi 1990]
- 30290 Da (calculated); Bursaphelenchus xylophilus [Shibuya 2008]
- 31000 Da (C-terminus truncation mutant Egl330, calculated); Bacillus subtilis [Wang 2009a]
- 31000 Da (endoglucanase E4, gel filtration); Trichoderma koningii [Wood 1988a, Wood 1978]
- 31000 Da (x * 31000, SDS-PAGE); Aspergillus niger, uncultured bacterium [Okada 1988, Okada 1985, Zhao 2015]
- 31200 Da (x * 31200, SDS-PAGE); Neurospora crassa [Kadowaki 2015]
- 32000 Da (1 * 22000 + 1 * 32000, SDS-PAGE); Athelia rolfsii [Lachke 1988]
- 32000 Da (x * 32000, SDS-PAGE); Thermoascus aurantiacus [Feldman 1988]
- 32650 Da (calculated molecular weight of mature STCE1); Staphylotrichum coccosporum [Koga 2008]
- 33000 Da (x * 28000, calculated, x * 28000, and x * 33000, SDS-PAGE of unglycosylated and glycosylated protein, respectively); Batocera horsfieldi [Xia 2013]
- 33000-39000 Da (SDS-PAGE); Bursaphelenchus xylophilus [Shibuya 2008]
- 33200 Da; Rhizobium leguminosarum bv. trifolii [Robledo 2008]
- 33297 Da (x * 33297, sequence calculation, x * 34000, SDS-PAGE); Sclerotinia sclerotiorum [Chahed 2014]
- 34000 Da (SDS-PAGE); Cryptococcus sp. S-2 [Thongekkaew 2008]
- 34000 Da (cellulase III, gel filtration); Thermoascus aurantiacus [Shepherd 1988]
- 34000 Da (gel filtration, cellulase III); Thermoascus aurantiacus [Tong 1980]
- 34000 Da (x * 33297, sequence calculation, x * 34000, SDS-PAGE); Sclerotinia sclerotiorum [Chahed 2014]
- 34070 Da (calculated); Cryptococcus sp. S-2 [Thongekkaew 2008]
- 34500 Da (low speed sedimentation without reaching equilibrium); Penicillium chrysogenum [Pettersson 1968]
- 35000 Da (SDS-PAGE, endocellulases I, endocellulases II, endocellulases III, endocellulases IV); Rasamsonia emersonii [Moloney 1985]
- 35000 Da (x * 35000, endoglucanase 35, SDS-PAGE); Fomitopsis palustris [Yoon 2007]
- 35000 Da (x * 35000, endoglucanase Y, SDS-PAGE); Dickeya chrysanthemi [Robson 1989]
- 35154 Da (x * 35154, enzyme recombinantly expressed in Escherichia coli, calculated from sequence); Saccharolobus solfataricus [Girfoglio 2012]
- 35500 Da (2 * 35500, endo-beta-1,4-glucanase E1, E2 and E3, SDS-PAGE); Bacillus subtilis [Aa 1994]
- 35500 Da (x * 35500, enzyme recombinantly expressed in Escherichia coli, SDS-PAGE); Saccharolobus solfataricus [Girfoglio 2012]
- 35900 Da (x * 35900, calculated from sequence); Pyrococcus furiosus [Bauer 1999]
- 35988 Da (x * 35988, calculated from sequence); Pyrococcus furiosus [Bragatto 2012]
- 36000 Da (1 * 36000, SDS-PAGE); Thermochaetoides thermophila [Ganju 1990]
- 36000 Da (C-terminus truncation mutant Egl330, calculated); Bacillus subtilis [Wang 2009a]
- 36000 Da (difference to 56000 due to posttranslational modification during heterologous expression in Pichia pastoris, SDS-PAGE); Phialophora sp. CGMCC 3328 [Zhao 2012]
- 36000 Da (difference to 56000 duet to posttranslational modification during heterologous expression in Pichia pastoris, SDS-PAGE); Phialophora sp. CGMCC 3328 [Zhao 2012]
- 36000 Da (gel filtration); Haloarcula sp. [Li 2013a]
- 36000 Da (wild-type enzyme and mutant enzyme CRRmt24); Pseudomonas fluorescens [Bakare 2005]
- 36000 Da (x * 36000, SDS-PAGE); Cellulomonas sp. [Fueloep 1996]
- 36440 Da (calculated); Bursaphelenchus xylophilus [Shibuya 2008]
- 36750 Da (x * 36750, SDS-PAGE); Aquifex aeolicus [Kim 2000]
- 36800 Da (x * 36800, calculated, x * 37000, SDS-PAGE of deglycosylated enzyme); Rasamsonia emersonii [Wang 2014]
- 37000 Da (x * 36800, calculated, x * 37000, SDS-PAGE of deglycosylated enzyme); Rasamsonia emersonii [Wang 2014]
- 37000 Da (x * 37000, SDS-PAGE); Saccharolobus solfataricus [Huang 2005a]
- 37300 Da (x * 37300, calculated from sequence); Saccharolobus solfataricus [Maurelli 2008]
- 37300 Da (x * 37300, endoglucanase III, SDS-PAGE); Neurospora crassa [Yazdi 1990]
- 37508 Da (x * 37508, calculated from sequence); Saccharolobus solfataricus [Huang 2005a]
- 38000 Da (SDS-PAGE); Thermotoga petrophila [Ul Haq 2015]
- 38000 Da (endoglucanase fraction ES2U3C1, gel filtration); Neocallimastix frontalis [Wood 1995]
- 38000 Da (gel filtration); Thermochaetoides thermophila, Mycothermus thermophilus [Ganju 1990, Silva 2013]
- 38000 Da (x * 38000, SDS-PAGE); Thermotoga maritima, Salipaludibacillus agaradhaerens [Rahman 2002, Hirasawa 2006]
- 38400 Da (x * 40000, recombinant His-tagged Rucel5B, SDS-PAGE, x * 38400, about, Rucel5B, sequence calculation); uncultured rumen bacterium [Bao 2011]
- 38500 Da (cellulase B); Coniophora cerebella [Goksoyr 1980]
- 38831 Da (x * 38831, calculation from nucleotide sequence); Aquifex aeolicus [Kim 2000]
- 40000 Da (EGPhDELTAC5, SDS-PAGE); Pyrococcus horikoshii [Kim 2008a]
- 40000 Da (gel filtration); Aspergillus niger, Thermosipho sp. LD-2008 [Akiba 1995, Dipasquale 2014]
- 40000 Da (main active silver-stained band at 57.0 kDa and a light activity at 40.0 kDa (also active towards xylan and carboxymethylcellulose, represents the almost totally deglycosylated SSO1354 protein), SDS-PAGE. Periodic acid Schiff (PAS) staining: only the highest zymogram active band (57.0 kDa) is revealed); Saccharolobus solfataricus [Maurelli 2008]
- 40000 Da (x * 40000, CMCase 1, SDS-PAGE); Streptomyces reticuli [Wachinger 1989]
- 40000 Da (x * 40000, SDS-PAGE); Beltraniella portoricensis, Lyrodus pedicellatus, Bacillus pumilus, Pyrococcus horikoshii, Bacillus sp. (in: Bacteria) [Baba 2005, Xu 2004, Balasubramanian 2014, Kishishita 2015, Harshvardhan 2013]
- 40000 Da (x * 40000, enzyme form EGB, SDS-PAGE); Acetivibrio thermocellus [Robson 1989]
- 40000 Da (x * 40000, recombinant His-tagged Rucel5B, SDS-PAGE, x * 38400, about, Rucel5B, sequence calculation); uncultured rumen bacterium [Bao 2011]
- 41000 Da; Thermochaetoides thermophila [Goksoyr 1980, Maheshwari 2000]
- 41000 Da (1 * 41000, SDS-PAGE); Aspergillus oryzae [Begum 2009]
- 41000 Da (enzyme form RCE1); Rhizopus arrhizus [Murashima 2002]
- 41000 Da (x * 41000, SDS-PAGE); Lysobacter sp. [Ogura 2006]
- 41000 Da (x * 41000, endo-beta-1,4-glucanase component YEG2, SDS-PAGE); Reticulitermes speratus [Watanabe 1997]
- 41241 Da (x * 41241, calculated from sequuence); Lysobacter sp. [Ogura 2006]
- 41500 Da (gel filtration); Aspergillus oryzae [Begum 2009]

References:
[Wood 1988a] Wood, T.M. Cellulase of Trichoderma koningii (1988), Methods Enzymol., 160, 221-233.
[Shepherd 1988] Shepherd, M.G.; Cole, A.L.; Tong, C.C. Cellulases from Thermoascus aurantiacus (1988), Methods Enzymol., 160, 300-307.
[Beldman 1985] Beldman, G.; Searle-Van Leeuwen, M.F.; Rombouts, F.M.; Voragen, F.G.J. The cellulase of Trichoderma viride. Purification, characterization and comparison of all detectable endoglucanases, exoglucanases and beta-glucosidases (1985), Eur. J. Biochem., 146, 301-308.
[Yazdi 1990] Yazdi, M.T.; Radford, A.; Keen, J.N.; Woodward, J.R. Cellulase production by Neurospora crassa: purification and characterization of cellulolytic enzymes (1990), Enzyme Microb. Technol., 12, 120-123.
[Halliwell 1989] Halliwell, G.; Halliwell, N. Cellulolytic enzyme components of the cellulase complex of Clostridium thermocellum (1989), Biochim. Biophys. Acta, 992, 223-229.
[Robson 1989] Robson, L.M.; Chambliss, G.H. Cellulases of bacterial origin (1989), Enzyme Microb. Technol., 11, 626-644.
[Wachinger 1989] Wachinger, G.; Bronnenmeier, K.; Staudenbauer, W.L.; Schrempf, H. Identification of mycelium-associated cellulase from Streptomyces reticuli (1989), Appl. Environ. Microbiol., 55, 2653-2657.
[MacLachlan 1988] MacLachlan, G. beta-Glucanases from Pisum sativum (1988), Methods Enzymol., 160, 382-391.
[Sprey 1992] Sprey, B.; Uelker, A. Isolation and properties of a low molecular mass endoglucanase from Trichoderma reesei (1992), FEMS Microbiol. Lett., 92, 253-258.
[Beguin 1988] Beguin, P.; Joliff, G.; Juy, M.; Amit, A.G.; Millet, J.; Poljak, R.J.; Aubert, J.P. Crystalline endoglucanase D from Clostridium thermocellum overproduced in Escherichia coli (1988), Methods Enzymol., 160, 355-362.
[Lachke 1988] Lachke, A.H.; Deshpande, M.V. Sclerotium rolfsii: status in cellulase research (1988), FEMS Microbiol. Rev., 54, 177-194.
[Okada 1988] Okada, G. Cellulase of Aspergillus niger (1988), Methods Enzymol., 160, 259-264.
[Aa 1994] Aa, K.; Flengsrud, R.; Lindahl, V.; Tronsmo, A. Characterization of production and enzyme properties of an endo-beta-1,4-glucanase from Bacillus subtilis CK-2 isolated from compost soil (1994), Antonie van Leeuwenhoek, 66, 319-326.
[Wood 1988c] Wood, T.M. Cellulase of Ruminococcus albus (1988), Methods Enzymol., 160, 216-221.
[Irdani 1996] Irdani, T.; Perito, B.; Mastromei, G. Characterization of a Streptomyces rochei endoglucanase (1996), Ann. N. Y. Acad. Sci., 782, 173-181.
[Feldman 1988] Feldman, K.A.; Lovett, J.S.; Tsao, G.T. Isolation of the cellulase enzymes from the thermophilic fungus Thermoascus aurantiacus and regulation of enzyme production (1988), Enzyme Microb. Technol., 10, 262-272.
[Sahasrabudhe 1987] Sahasrabudhe, N.A.; Lachke, A.H.; Ranjekar, P.K. Characterization of the purified multifunctional cellulase component of Penicillium funiculosum (1987), Biotechnol. Lett., 9, 881-886.
[Au 1987] Au, K.S.; Chan, K.Y. Purification and properties of the endo-1,4-beta-glucanase from Bacillus subtilis (1987), J. Gen. Microbiol., 133, 2155-2162.
[Uziie 1987] Uziie, M.; Sasaki, T. Purification and properties of cellulase enzymes from Robillarda sp. Y-20 (1987), Enzyme Microb. Technol., 9, 459-465.
[Okada 1985] Okada, G. Purification and properties of a cellulase from Aspergillus niger (1985), Agric. Biol. Chem., 49, 1257-1265.
[Bodenmann 1984] Bodenmann, J.; Heiniger, U.; Hohl, H.R. Extracellular enzymes of Phytophthora infestans: endo-cellulase, beta-glucosidases, and 1,3-beta-glucanases (1984), Can. J. Microbiol., 31, 75-82.
[Goksoyr 1980] Goksoyr, J.; Eriksen, J. Cellulases (1980), Econ. Microbiol., 5, 283-330.
[Kanda 1980] Kanda, T.; Wakabayashi, K.; Nisizawa, K. Purification and properties of a lower-molecular-weight endo-cellulase from Irpex lacteus (Polyporus tulipiferae) (1980), J. Biochem., 87, 1625-1634.
[Herr 1978] Herr, D.; Baumer, F.; Dellweg, H. Purification and properties of an extracellular endo-1,4-beta-glucanase from Lenzites trabea (1978), Arch. Microbiol., 117, 287-292.
[Wood 1978] Wood, T.M.; McCrae, S.I. The cellulase of Trichoderma koningii. Purification and properties of some endoglucanase components with special reference to their action on cellulose when acting alone and in synergism with the cellobiohydrolase (1978), Biochem. J., 171, 61-72.
[Hurst 1977] Hurst, P.L.; Nielsen, J.; Sullivan, P.A.; Shepherd, M.G. Purification and properties of a cellulase from Aspergillus niger (1977), Biochem. J., 165, 33-41.
[Okada 1975a] Okada, G. Enzymatic studies on a cellulase system of Trichoderma viride. II. Purification and properties of two cellulases (1975), J. Biochem., 77, 33-42.
[Matsumoto 1974] Matsumoto, K.; Endo, Y.; Tamiya, N.; Kano, M.; Miyauchi, K.; Abe, J. Studies on cellulase produced by the phytopathogens. Purification and enzymatic properties of cellulase of Fusarium moniliforme (1974), J. Biochem., 76, 563-572.
[Pettersson 1968] Pettersson, G.; Eaker, D.L. Studies on cellulolytic enzymes. IV. Chemical and physiochemical characterization of a cellulase for Penicillium notatum (1968), Arch. Biochem. Biophys., 124, 154-159.
[Lee 1999] Lee, T.K.; Kim, C.H. Molecular cloning and expression of an endo-beta-1,4-D-glucanase I (avicelase I) gene from Bacillus cellulolyticus K-12 and characterization of the recombinant enzyme (1999), Appl. Biochem. Biotechnol., 80, 121-125.
[Wood 1995] Wood, T.M.; Wilson, C.A.; McCrae, S.I. The cellulase system of the anaerobic rumen fungus Neocallimastix frontalis: studies on the properties of fractions rich in endo-(1->4)-beta-D-glucanase activity (1995), Appl. Microbiol. Biotechnol., 44, 177-184.
[Kim 1995] Kim, C.H. Characterization and substrate specificity of an endo-beta-1,4-D-glucanase I (avicelase I) from an extracellular multienzyme complex of Bacillus circulans (1995), Appl. Environ. Microbiol., 61, 959-965.
[Ohmiya 1995] Ohmiya, Y.; Takeda, T.; Nakamura, S.; Sakai, F.; Hayashi, T. Purification and properties of a wall-bound endo-1,4-beta-glucanase from suspension-cultured poplar cells (1995), Plant Cell Physiol., 36, 607-614.
[Fueloep 1996] Fueloep, L.; Tran, S.L.P.; Pragai, Z.; Felfoeldi, F.; Ponyi, T. Cloning and expression of a beta-1,4-endoglucanase gene from Cellulomonas sp. CelB7 in Escherichia coli. Purification and characterization of the recombinant enzyme (1996), FEMS Microbiol. Lett., 145, 355-360.
[Sanwal 1999] Sanwal, S.G.G. Purification and characterization of a cellulase from Catharanthus roseus stems (1999), Phytochemistry, 52, 7-13.
[Akiba 1995] Akiba, S.; Kimura, Y.; Yamamoto, K.; Kumagai, H. Purification and characterization of a protease-resistant cellulase from Aspergillus niger (1995), J. Ferment. Bioeng., 79, 125-130.
[Watanabe 1997] Watanabe, H.; Nakamura, M.; Tokuda, G.; Yamaoka, I.; Scrivener, A.M.; Noda, H. Site of secretion and properties of endogenous endo-beta-1,4-glucanase components from Reticulitermes speratus (Kolbe), a Japanese subterranean termite (1997), Insect Biochem. Mol. Biol., 27, 305-313.
[Park 2001] Park, C.s.; Kawaguchi, T.; Sumitani, J.i.; Arai, M. Purification and characterization of cellulases (CBH I and EGL 1) produced by thermophilic microorganism Streptomyces sp. M23 (2001), Appl. Biol. Sci., 7, 27-35.
[Kim 2000] Kim, J.O.; Park, S.R.; Lim, W.J.; Ryu, S.K.; Kim, M.K.; An, C.L.; Cho, S.J.; Park, Y.W.; Kim, J.H.; Yun, H.D. Cloning and characterization of thermostable endoglucanase (Cel8Y) from the hyperthermophilic Aquifex aeolicus VF5 (2000), Biochem. Biophys. Res. Commun., 279, 420-426.
[Murashima 2002] Murashima, K.; Nishimura, T.; Nakamura, Y.; Koga, J.; Moriya, T.; Sumida, N.; Yaguchi, T.; Kono, T. Purification and characterization of new endo-1,4-beta-D-glucanases from Rhizopus oryzae (2002), Enzyme Microb. Technol., 30, 319-326.
[Miettinen-Oinonen 2004a] Miettinen-Oinonen, A.; Londesborough, J.; Joutsjoki, V.; Lantto, R.; Vehmaanpera, J. Three cellulases from Melanocarpus albomyces for textile treatment at neutral pH (2004), Enzyme Microb. Technol., 34, 332-341.
[Rahman 2002] Rahman, M.; Bhuiyan, S.H.; Nirasawa, S.; Kitaoka, M.; Hayashi, K. Characterization of an endo-beta-1,4-glucanase of Thermotoga maritima expressed in Escherichia coli (2002), J. Appl. Glycosci., 49, 487-495.
[Singh 2004] Singh, J.; Batra, N.; Sobti, R.C. Purification and characterisation of alkaline cellulase produced by a novel isolate, Bacillus sphaericus JS1 (2004), J. Ind. Microbiol. Biotechnol., 31, 51-56.
[Molhoj 2001] Molhoj, M.; Ulvskov, P.; Dal Degan, F. Characterization of a functional soluble form of a Brassica napus membrane-anchored endo-1,4-beta-glucanase heterologously expressed in Pichia pastoris (2001), Plant Physiol., 127, 674-684.
[Li 2005] Li, Y.H.; Guo, R.; Yin, Q.Y.; Ding, M.; Zhang, S.L.; Xu, G.J.; Zhao, F.K. Purification and characterization of two endo-beta-1,4-glucanases from mollusca, Ampullaria crossean (2005), Acta Biochim. Biophys. Sin., 37, 702-708.
[Bakare 2005] Bakare, M.K.; Adewale, I.O.; Ajayi, A.; Shonukan, O.O. Purification and characterization of cellulase from the wild-type and two improved mutants of Pseudomonas fluorescens (2005), Afr. J. Biotechnol., 4, 898-904.
[Yoda 2005] Yoda, K.; Toyoda, A.; Mukoyama, Y.; Nakamura, Y.; Minato, H. Cloning, sequencing, and expression of a Eubacterium cellulosolvens 5 gene encoding an endoglucanase (Cel5A) with novel carbohydrate-binding modules, and properties of Cel5A (2005), Appl. Environ. Microbiol., 71, 5787-5793.
[Bukhtojarov 2004a] Bukhtojarov, F.E.; Ustinov, B.B.; Salanovich, T.N.; Antonov, A.I.; Gusakov, A.V.; Okunev, O.N.; Sinitsyn, A.P. Cellulase complex of the fungus Chrysosporium lucknowense: isolation and characterization of endoglucanases and cellobiohydrolases (2004), Biochemistry, 69, 542-551.
[Baba 2005] Baba, Y.; Shimonaka, A.; Koga, J.; Murashima, K.; Kubota, H.; Kono, T. Purification and characterization of a new endo-1,4-beta-D-glucanase from Beltraniella portoricensis (2005), Biosci. Biotechnol. Biochem., 69, 1198-1201.
[Xu 2004] Xu, P.; Distel, D.L. Purification and characterization of an endo-1,4-beta-D-glucanase from the cellulolytic system of the wood-boring marine mollusk Lyrodus pedicellatus (Bivalvia: Teredinidae) (2004), Mar. Biol., 144, 947-953.
[Saha 2004] Saha, B.C. Production, purification and properties of endoglucanase from a newly isolated strain of Mucor circinelloides (2004), Proc. Biochem., 39, 1871-1876.
[Sandgren 2005] Sandgren, M.; Stahlberg, J.; Mitchinson, C. Structural and biochemical studies of GH family 12 cellulases: improved thermal stability, and ligand complexes (2005), Prog. Biophys. Mol. Biol., 89, 246-291.
[Hirasawa 2006] Hirasawa, K.; Uchimura, K.; Kashiwa, M.; Grant, W.D.; Ito, S.; Kobayashi, T.; Horikoshi, K. Salt-activated endoglucanase of a strain of alkaliphilic Bacillus agaradhaerens (2006), Antonie van Leeuwenhoek, 89, 211-219.
[Liu 2006a] Liu, J.; Xia, W. Purification and characterization of a bifunctional enzyme with chitosanase and cellulase activity from commercial cellulase (2006), Biochem. Eng. J., 30, 82-87.
[Ogura 2006] Ogura, J.; Toyoda, A.; Kurosawa, T.; Chong, A.L.; Chohnan, S.; Masaki, T. Purification, characterization, and gene analysis of cellulase (Cel8A) from Lysobacter sp. IB-9374 (2006), Biosci. Biotechnol. Biochem., 70, 2420-2428.
[Jabbar 2008] Jabbar, A.; Rashid, M.H.; Javed, M.R.; Perveen, R.; Malana, M.A. Kinetics and thermodynamics of a novel endoglucanase (CMCase) from Gymnoascella citrina produced under solid-state condition (2008), J. Ind. Microbiol. Biotechnol., 35, 515-524.
[Yoon 2007] Yoon, J.J.; Cha, C.J.; Kim, Y.S.; Son, D.W.; Kim, Y.K. The brown-rot basidiomycete Fomitopsis palustris has the endo-glucanases capable of degrading microcrystalline cellulose (2007), J. Microbiol. Biotechnol., 17, 800-805.
[Kim 2008a] Kim, H.W.; Mino, K.; Ishikawa, K. Crystallization and preliminary X-ray analysis of endoglucanase from Pyrococcus horikoshii (2008), Acta Crystallogr. Sect. F, 64, 1169-1171.
[Javed 2008] Javed, M.R.; Rashid, M.H.; Nadeem, H.; Riaz, M.; Perveen, R. Catalytic and Thermodynamic Characterization of Endoglucanase (CMCase) from Aspergillus oryzae cmc-1 (2008), Appl. Biochem. Biotechnol., 157, 483-497.
[Koga 2008] Koga, J.; Baba, Y.; Shimonaka, A.; Nishimura, T.; Hanamura, S.; Kono, T. Purification and characterization of a new family 45 endoglucanase, STCE1, from Staphylotrichum coccosporum and its overproduction in Humicola insolens (2008), Appl. Environ. Microbiol., 74, 4210-4217.
[Alriksson 2009] Alriksson, B.; Rose, S.H.; van Zyl, W.H.; Sjoede, A.; Nilvebrant, N.O.; Joensson, L.J. Cellulase production from spent lignocellulose hydrolysates by recombinant Aspergillus niger (2009), Appl. Environ. Microbiol., 75, 2366-2374.
[Wang 2009a] Wang, Y.; Yuan, H.; Wang, J.; Yu, Z. Truncation of the cellulose binding domain improved thermal stability of endo-beta-1,4-glucanase from Bacillus subtilis JA18 (2009), Biores. Technol., 100, 345-349.
[Shibuya 2008] Shibuya, H.; Kikuchi, T. Purification and characterization of recombinant endoglucanases from the pine wood nematode Bursaphelenchus xylophilus (2008), Biosci. Biotechnol. Biochem., 72, 1325-1332.
[Sakamoto 2008] Sakamoto, K.; Uji, S.; Kurokawa, T.; Toyohara, H. Immunohistochemical, in situ hybridization and biochemical studies on endogenous cellulase of Corbicula japonica (2008), Comp. Biochem. Physiol. B, 150, 216-221.
[Maurelli 2008] Maurelli, L.; Giovane, A.; Esposito, A.; Moracci, M.; Fiume, I.; Rossi, M.; Morana, A. Evidence that the xylanase activity from Sulfolobus solfataricus Oalpha is encoded by the endoglucanase precursor gene (sso1354) and characterization of the associated cellulase activity (2008), Extremophiles, 12, 689-700.
[Szijarto 2008] Szijarto, N.; Siika-Aho, M.; Tenkanen, M.; Alapuranen, M.; Vehmaanperae, J.; Reczey, K.; Viikari, L. Hydrolysis of amorphous and crystalline cellulose by heterologously produced cellulases of Melanocarpus albomyces (2008), J. Biotechnol., 136, 140-147.
[Robledo 2008] Robledo, M.; Jimenez-Zurdo, J.I.; Velazquez, E.; Trujillo, M.E.; Zurdo-Pineiro, J.L.; Ramirez-Bahena, M.H.; Ramos, B.; Diaz-Minguez, J.M.; Dazzo, F.; Martinez-Molina, E.; Mateos, P.F. Rhizobium cellulase CelC2 is essential for primary symbiotic infection of legume host roots (2008), Proc. Natl. Acad. Sci. USA, 105, 7064-7069.
[Thongekkaew 2008] Thongekkaew, J.; Ikeda, H.; Masaki, K.; Iefuji, H. An acidic and thermostable carboxymethyl cellulase from the yeast Cryptococcus sp. S-2: purification, characterization and improvement of its recombinant enzyme production by high cell-density fermentation of Pichia pastoris (2008), Protein Expr. Purif., 60, 140-146.
[Li 2009] Li, W.; Huan, X.; Zhou, Y.; Ma, Q.; Chen, Y. Simultaneous cloning and expression of two cellulase genes from Bacillus subtilis newly isolated from Golden Takin (Budorcas taxicolor Bedfordi) (2009), Biochem. Biophys. Res. Commun., 383, 397-400.
[Ahmed 2009] Ahmed, S.; Deka, D.; Jawed, M.; Goyal, D.; Fontes, C.; Goyal, A. Biochemical characterization of a recombinant derivative (CtLic26A-Cel5) of a cellulosomal cellulase from Clostridium thermocellum (2009), Curr. Trends Biotechnol. Pharm., 3, 56-63.
[Wang 2009b] Wang, C.; Hsieh, Y.; Ng, C.; Chan, H.; Lin, H.; Tzeng, W.; Shyu, Y. Purification and characterization of a novel halostable cellulase from Salinivibrio sp. strain NTU-05 (2009), Enzyme Microb. Technol., 44, 373-379.
[Begum 2009] Begum, F.; Absar, N.; Alam, M. Purification and characterization of extracellular cellulase from A. oryzae ITCC-4857.01 (2009), J. Appl. Sci. Res., 5, 1646-1651.
[Bao 2011] Bao, L.; Huang, Q.; Chang, L.; Zhou, J.; Lu, H. Screening and characterization of a cellulase with endocellulase and exocellulase activity from yak rumen metagenome (2011), J. Mol. Catal. B, 73, 104-110.
[Colussi 2010] Colussi, F.; Textor, L.C.; Serpa, V.; Maeda, R.N.; Pereira, N.; Polikarpov, I. Purification, crystallization and preliminary crystallographic analysis of the catalytic domain of the extracellular cellulase CBHI from Trichoderma harzianum (2010), Acta Crystallogr. Sect. F, 66, 1041-1044.
[El-Sersy 2010] El-Sersy, N.; Abd-Elnaby, H.; Abou-Elela, G.; Ibrahim, H.; El-Toukhy, N. Optimization, economization and characterization of cellulase produced by marine Streptomyces ruber (2010), Afr. J. Biotechnol., 9, 6355-6364.
[Bauer 1999] Bauer, M.W.; Driskill, L.E.; Callen, W.; Snead, M.A.; Mathur, E.J.; Kelly, R.M. An endoglucanase, EglA, from the hyperthermophilic archaeon Pyrococcus furiosus hydrolyzes beta-1,4 bonds in mixed-linkage (1-->3),(1-->4)-beta-D-glucans and cellulose (1999), J. Bacteriol., 181, 284-290.
[Girfoglio 2012] Girfoglio, M.; Rossi, M.; Cannio, R. Cellulose degradation by Sulfolobus solfataricus requires a cell-anchored endo-beta-1-4-glucanase (2012), J. Bacteriol., 194, 5091-5100.
[Huang 2005a] Huang, Y.; Krauss, G.; Cottaz, S.; Driguez, H.; Lipps, G. A highly acid-stable and thermostable endo-beta-glucanase from the thermoacidophilic archaeon Sulfolobus solfataricus (2005), Biochem. J., 385, 581-588.
[Kufner 2013] Kufner, K.; Lipps, G. Construction of a chimeric thermoacidophilic beta-endoglucanase (2013), BMC Biochem., 14, 11.
[Bragatto 2012] Bragatto, J.; Segato, F.; Cota, J.; Mello, D.B.; Oliveira, M.M.; Buckeridge, M.S.; Squina, F.M.; Driemeier, C. Insights on how the activity of an endoglucanase is affected by physical properties of insoluble celluloses (2012), J. Phys. Chem. B, 116, 6128-6136.
[Li 2013a] Li, X.; Yu, H.Y. Characterization of a halostable endoglucanase with organic solvent-tolerant property from Haloarcula sp. G10 (2013), Int. J. Biol. Macromol., 62, 101-106.
[Wang 2014] Wang, K.; Luo, H.; Bai, Y.; Shi, P.; Huang, H.; Xue, X.; Yao, B. A thermophilic endo-1,4-beta-glucanase from Talaromyces emersonii CBS394.64 with broad substrate specificity and great application potentials (2014), Appl. Microbiol. Biotechnol., 98, 7051-7060.
[Tsuji 2012] Tsuji, A.; Sato, S.; Kondo, A.; Tominaga, K.; Yuasa, K. Purification and characterization of cellulase from North Pacific krill (Euphausia pacifica). Analysis of cleavage specificity of the enzyme (2012), Comp. Biochem. Physiol. B, 163, 324-333.
[Rawat 2012] Rawat, R.; Tewari, L. Purification and characterization of an acidothermophilic cellulase enzyme produced by Bacillus subtilis strain LFS3 (2012), Extremophiles, 16, 637-644.
[Xia 2013] Xia, D.; Wei, Y.; Zhang, G.; Zhao, Q.; Zhang, Y.; Xiang, Z.; Lu, C. cDNA cloning, expression, and enzymatic activity of a novel endogenous cellulase from the beetle Batocera horsfieldi (2013), Gene, 514, 62-68.
[Balasubramanian 2014] Balasubramanian, N.; Simoes, N. Bacillus pumilus S124A carboxymethyl cellulase; a thermo stable enzyme with a wide substrate spectrum utility (2014), Int. J. Biol. Macromol., 67, 132-139.
[Kishishita 2015] Kishishita, S.; Fujii, T.; Ishikawa, K. Heterologous expression of hyperthermophilic cellulases of archaea Pyrococcus sp. by fungus Talaromyces cellulolyticus (2015), J. Ind. Microbiol. Biotechnol., 42, 137-141.
[Harshvardhan 2013] Harshvardhan, K.; Mishra, A.; Jha, B. Purification and characterization of cellulase from a marine Bacillus sp. H1666: A potential agent for single step saccharification of seaweed biomass (2013), J. Mol. Catal. B, 93, 51-56.
[Deka 2013] Deka, D.; Jawed, M.; Goyal, A. Purification and characterization of an alkaline cellulase produced by Bacillus subtilis (AS3) (2013), Prep. Biochem. Biotechnol., 43, 256-270.
[Chahed 2014] Chahed, H.; Ezzine, A.; Mlouka, A.B.; Hardouin, J.; Jouenne, T.; Marzouki, M.N. Biochemical characterization, molecular cloning, and structural modeling of an interesting beta-1,4-glucanase from Sclerotinia sclerotiorum (2014), Mol. Biotechnol., 56, 340-350.
[Saul 1990] Saul, D.J.; Williams, L.C.; Grayling, R.A.; Chamley, L.W.; Love, D.R.; Bergquist, P.L. celB, a gene coding for a bifunctional cellulase from the extreme thermophile "Caldocellum saccharolyticum" (1990), Appl. Environ. Microbiol., 56, 3117-3124.
[Dipasquale 2014] Dipasquale, L.; Romano, I.; Picariello, G.; Calandrelli, V.; Lama, L. Characterization of a native cellulase activity from an anaerobic thermophilic hydrogen-producing bacterium Thermosipho sp. strain 3 (2014), Ann. Microbiol., 64, 1493-1503.
[Kadowaki 2015] Kadowaki, M.A.; Camilo, C.M.; Muniz, A.B.; Polikarpov, I. Functional characterization and low-resolution structure of an endoglucanase Cel45A from the filamentous fungus Neurospora crassa OR74A: thermostable enzyme with high activity toward lichenan and beta-glucan (2015), Mol. Biotechnol., 57, 574-588.
[Okano 2015] Okano, H.; Kanaya, E.; Ozaki, M.; Angkawidjaja, C.; Kanaya, S. Structure, activity, and stability of metagenome-derived glycoside hydrolase family 9 endoglucanase with an N-terminal Ig-like domain (2015), Protein Sci., 24, 408-419.
[Zhao 2015] Zhao, C.; Lu, X.; Deng, Y.; Huang, Y.; Liu, B. Purification and characterization of thermostable cellulase from consortium XM70 in terrestrial hot spring with sugarcane bagasse (2015), Trop. J. Pharm. Res., 14, 591-598.
[Tong 1980] Tong, C.C.; Cole, A.L.; Shepherd, M.G. Purification and properties of the cellulases from the thermophilic fungus Thermoascus aurantiacus (1980), Biochem. J., 191, 83-94.
[Moloney 1985] Moloney, A. P.; McCrae, S. I.; Wood, T. M.; Coughlan, M. P. Isolation and characterization of 1,4-beta-D-glucan glucanohydrolases of Talaromyces emersonii (1985), Biochem. J., 225, 365-374.
[Ganju 1990] Ganju, R. K.; S. K. Murthy; P. J., Vithayathil Purification and functional characteristics of an endocellulase from Chaetomium thermophile var. coprophile (1990), Carbohydr. Res., 197, 245-255.
[Roy 1990] Roy, S. K.; S. K. Dey; S. K. Raha; Chakrabarty, S.L. Purification and properties of an extracellular endoglucanase from Myceliophthora thermophila D-14 (ATCC 48104) (1990), J. Gen. Microbiol., 136, 1967-1971.
[Maheshwari 2000] Maheshwari, R.; Bharadwaj, G.; Bhat, M.K. Thermophilic fungi: their physiology and enzymes (2000), Microbiol. Mol. Biol. Rev., 64, 461-488.
[Zhao 2012] Zhao, J.; Shi, P.; Li, Z.; Yang, P.; Luo, H., Bai, Y., Wang, Y.; Yao, B. Two neutral thermostable cellulases from Phialophora sp. G5 act synergistically in the hydrolysis of filter paper (2012), Bioresour. Technol., 121, 404-410.
[Meleiro 2017] Meleiro, L.; Carli, S.; Fonseca-Maldonado, R.; da Silva Torricillas, M.; Zimbardi, A.; Ward, R.; Jorge, J.; Furriel, R. Overexpression of a cellobiose-glucose-halotolerant endoglucanase from Scytalidium thermophilum (2017), Appl. Biochem. Biotechnol., 185, 316-333.
[Dave 2015] Dave, B.; Sudhir, A.; Subramanian, R. Purification and properties of an endoglucanase from Thermoascus aurantiacus (2015), Biotechnol. Rep., 6, 85-90 .
[Li 2003b] Li, D.; Lu, M.; Li, Y.; Lu, J. Purification and characterization of an endocellulase from the thermophilic fungus Chaetomium thermophilum CT2 (2003), Enzyme Microb. Technol., 33, 932-937 .
[Silva 2013] Silva, J.C.; Guimaraes, L.H.; Salgado, J.C.; Furriel, R.P.; Polizeli, M.L.; Rosa, J.C.; Jorge, J.A. Purification and biochemical characterization of glucose-cellobiose-tolerant cellulases from Scytalidium thermophilum (2013), Folia Microbiol. (Praha), 58, 561-568 .
[Fusco 2018] Fusco, F.A.; Ronca, R.; Fiorentino, G.; Pedone, E.; Contursi, P.; Bartolucci, S.; Limauro, D. Biochemical characterization of a thermostable endomannanase/endoglucanase from Dictyoglomus turgidum (2018), Extremophiles, 22, 131-140 .
[Phadtare 2017] Phadtare, P.; Joshi, S.; Satyanarayana, T. Recombinant thermo-alkali-stable endoglucanase of Myceliopthora thermophila BJA (rMt-egl) Biochemical characteristics and applicability in enzymatic saccharification of agro-residues (2017), Int. J. Biol. Macromol., 104, 107-116 .
[Ul Haq 2015] Ul Haq, I.; Muneer, B.; Hussain, Z.; Khan, M.; Afzal, S.; Majeed, S.; Akram, F.; Akmal, S. Thermodynamic and saccharification analysis of cloned GH12 endo-1,4-beta-glucanase from Thermotoga petrophila in a mesophilic host (2015), Protein Pept. Lett., 22, 785-794 .